The pentose phosphate pathway of S
Metabolic Engineering of Saccharomyces cerevisiae for Conversion of d-Glucose to Xylitol and Other Five-Carbon Sugars and Sugar Alcohols . Mervi H. Toivari, et al. Appl Environ Microbiol. 2007 Sep;73(17):5471-5476. PMC2042063, F1

(a) The pentose phosphate pathway of S. cerevisiae showing how xylitol could be formed from d-glucose. TKL, transketolase isoenzymes 1 and 2. (b) The suggested routes to xylitol, ribitol, and d-ribose in the metabolically engineered S. cerevisiae strains created in this study. RPE1, d-ribulose-phosphate 3-epimerase; RKI1, d-ribose-5-phosphate keto-isomerase; Ptase, sugar phosphate phosphatase (e.g., Dog1p); XDH, xylitol dehydrogenase; AldR, nonspecific aldose reductase (e.g., Gre3p). All sugars presented are in d-configuration.

Candidate Homo sapiens genes, from OCR of the figure and alias matching: ABCD2, XDH, TXK
